A KEGG ortholog group

Functional classification
- KEGG Orthology (KO) > Not Included in Pathway or Brite > Unclassified: metabolism > Enzymes with EC numbers
- Enzymes > 4. Lyases > 4.1  Carbon-carbon lyases > 4.1.1  Carboxy-lyases > 4.1.1.120  this ortholog

The ortholog described above: 3-oxoisoapionate decarboxylase
KEGG ortholog K23248
Symbol: oiaC
EC: 4.1.1.120

Cross-references
- COG: COG1082

References
- Carter MS et al. Functional assignment of multiple catabolic pathways for D-apiose. Nat Chem Biol 14:696-705 (2018) doi:10.1038/s41589-018-0067-7
